CER1 (Homo sapiens): relations recorded in Comparative Toxicogenomics Database

CER1 is affected by 5-fluorouracil [PMID 24737281]; Arsenic [PMID 24675094]; all-trans-retinoic acid [PMID 31600526]; benzo[a]pyrene [PMID 27901495]; bis(2-ethylhexyl) phthalate [PMID 31163220].